Pathway: S-adenosyl-L-methionine biosynthesis
Organism: Mesoplasma florum (strain ATCC 33453 / NBRC 100688 / NCTC 11704 / L1) (Acholeplasma florum)

Class: Amino-acid biosynthesis

Sub-pathway: S-adenosyl-L-methionine from L-methionine
Step 1 of 1: S-adenosylmethionine synthase, gene metK (Mfl240), UniProt Q6F1M6, EC 2.5.1.6
  L-methionine + ATP + H2O = S-adenosyl-L-methionine + phosphate + diphosphate [RHEA:21080]
  Cofactors: Mg(2+), K(+)
  Location: Cytoplasm
  Evidence for the pathway: by sequence model
